PdhR, the Pyruvate Dehydrogenase Repressor, Does not Regulate Lipoic Acid Synthesis
PdhR, the Pyruvate Dehydrogenase Repressor, Does not Regulate Lipoic Acid Synthesis. Youjun Feng, et al. Res Microbiol. ;165(6):429-438. PMC4134263, F1

(A) Pathways for de novo biosynthesis of lipoic acid and its scavenging in E. coli. LipA, lipoic acid synthase; LipB, Octanoyl-ACP: protein ligase (N-octanoyltransferase); PdhR, pyruvate dehydrogenase operon repressor; LD, lipoyl domain (in pink); ACP, Acyl carrier protein (in light blue).(B) The model proposed for negative regulation of lipA by the auto-regulated repressor PdhR [].

Possible Homo sapiens genes, matched automatically to the figure's text: SCGB1D2, LIPA, NDUFAB1, SCGB1D4
